# HomR regulon

Organism: Streptococcus gordonii str. Challis substr. CH1
Source: RegPrecise 3
Regulator type: Transcription factor
Regulation mode: activator
Size: 2 genes in 1 operons
Method: comparative genomics reconstruction; positions are relative to the first gene's start codon

Regulated operons:
Operon metE-metF
  Sites: GTTATAGTTTTTGATTATACC at -182 (score 5.2); GATATAGTTTTTGGCTATATC at -99 (score 4.6)
  metE (SGO_0310): 5-methyltetrahydropteroyltriglutamate--homocysteine methyltransferase (EC 2.1.1.14)
  metF (SGO_0311): 5,10-methylenetetrahydrofolate reductase (EC 1.5.1.20)

Biological process: Methionine metabolism; Cysteine metabolism
Effector: O-acetyl-L-serine
Regulator family: LysR
Regulog: HomR - Streptococcaceae
